D-dopachrome carboxy-lyase
KEGG reaction R07313

[Equation]
D-Dopachrome <=> 5,6-Dihydroxyindole + CO2

[Compounds]
* CO2 (C00011, CO2)
* 5,6-Dihydroxyindole (C05578, C8H7NO2)
* D-Dopachrome (C15566, C9H7NO4)

[Substrate-product pairs]
* 5,6-Dihydroxyindole / D-Dopachrome (RC00972)

[Enzymes]
* D-dopachrome decarboxylase (EC 4.1.1.84)

[Cross-references]
* RHEA: 18444
